Thrombospondin-1 (gene THBS1, UniProt Q28178, BMDBP01406)

Organism: Bos taurus
Type: enzyme
General function: Involved in calcium ion binding
Specific function: Adhesive glycoprotein that mediates cell-to-cell and cell-to-matrix interactions. Ligand for CD36 mediating antiangiogenic properties (By similarity). May play a role in dentinogenesis and/or maintenance of dentin and dental pulp. Plays a role in ER stress response, via its interaction with the activating transcription factor 6 alpha (ATF6) which produces adaptive ER stress response factors (By similarity).

Associated metabolites:
Heparin